Pathway figure: Alterations in intermediary metabolism during the high-fat, low-carbohydrate ketogenic diet that lead to the formation of ketone bodies
Paper: The Neuropharmacology of the Ketogenic Diet. Adam L. Hartman, et al. Pediatr Neurol. ;36(5):281-292. PMC1940242, F1
Candidate Homo sapiens genes, from OCR of the figure and alias matching: CAT, CRAT, GLYAT, SLC16A1, MCAT, MCPH1, FOXD3

Caption: Alterations in intermediary metabolism during the high-fat, low-carbohydrate ketogenic diet that lead to the formation of ketone bodies. The ketogenic diet provides high levels of long chain fatty acids and is deficient in carbohydrates so that glucose availability is severely limited. The demand to maintain serum glucose causes oxaloacetate to be shunted from the Krebs cycle to the pathway for gluconeogenesis, a multistep process that is the reverse of glycolysis. As a result of diminished oxaloacetate, the Krebs cycle has reduced capacity to handle the high levels of acetyl-CoA generated from fat. Instead, acetyl-CoA is converted to the ketone body acetoacetate which spontaneously degrades to acetone. Acetoacetate also is converted enzymatically to β-hydroxybutyrate in a reversible reaction catalyzed by the NADH-dependent mitochondrial enzyme β-hydroxybutyrate dehydrogenase. Ketone bodies represent alternative energy substrates for the brain. Not all Krebs cycle intermediates are shown in the schematic. Abbreviations: CAT, carnitine-acylcarnitine translocase; LCFA, long chain fatty acids; MCT, monocarboxylic acid transporter.
